Ifit1: innate immunity interactions
Curated in InnateDB. Organism: Mus musculus.

- Irf3 physically associates with Ifit1 promoter (physical association; Ifit1 DNA). chromatin immunoprecipitation assay, fibroblast, embryonic fibroblast cell line, PMID 23596302